MNXR162887: Triacylglycerol acyl hydrolase(18:0/18:1(9Z)/16:0)

Reaction: hexadecanoate (MNXM108) + Diacylglycerol(plasmodium,C18:0,C18:1) (MNXM1092770) = Triacylglycerol(18:0/18:1(9Z)/16:0) or 1-palmitoyl-2-stearoyl-3-oleoyl-glycerol (MNXM1094240) + H2O (WATER)
Not balanced or not checked.
Compounds:
- hexadecanoate (MNXM108; chebi:7896), C16H31O2, charge -1, SMILES CCCCCCCCCCCCCCCC(=O)[O-]
- Diacylglycerol(plasmodium,C18:0,C18:1) (MNXM1092770; biggM:dag_pf_18_0_18_1)
- Triacylglycerol(18:0/18:1(9Z)/16:0) or 1-palmitoyl-2-stearoyl-3-oleoyl-glycerol (MNXM1094240; biggM:tag_pf_18_0_18_1_16_0)
- H2O (WATER; mnx:WATER), H2O, charge 0, SMILES [H]O[H]

The same reaction in each source database:
- BiGG TAGAH_pf_18_0_18_1_16_0 (Triacylglycerol acyl hydrolase(18:0/18:1(9Z)/16:0)): H+ + Hexadecanoate (n-C16:0) + Diacylglycerol(plasmodium,C18:0,C18:1) = H2O H2O + Triacylglycerol(18:0/18:1(9Z)/16:0) or 1-palmitoyl-2-stearoyl-3-oleoyl-glycerol
